Pathway: glycerol degradation via glycerol kinase pathway
Organism: Shewanella baltica (strain OS223)

Class: Polyol metabolism

Sub-pathway: sn-glycerol 3-phosphate from glycerol
Step 1 of 1: Glycerol kinase, gene glpK (Sbal223_0416), UniProt B8E4K9, EC 2.7.1.30
  glycerol + ATP = sn-glycerol 3-phosphate + ADP + H(+) [RHEA:21644]
  Regulation: Inhibited by fructose 1,6-bisphosphate (FBP).
  Function: Key enzyme in the regulation of glycerol uptake and metabolism. Catalyzes the phosphorylation of glycerol to yield sn-glycerol 3-phosphate.
  Evidence for the pathway: by sequence model
